# MerR family transcriptional regulator, copper efflux regulator
KEGG ortholog K11923
Symbol: cueR

[Functional classification]
- KEGG Orthology (KO) > Brite Hierarchies > Protein families: genetic information processing > Transcription factors
- Transcription factors > Prokaryotic type > Helix-turn-helix > MerR family

[Genes in model organisms]
- Bacillus subtilis subsp. subtilis 168: cueR

[Cross-references]
- COG: COG0789

[References]
- Gaballa A et al. Two MerR homologues that affect copper induction of the Bacillus subtilis copZA operon. Microbiology 149:3413-21 (2003) doi:10.1099/mic.0.26225-0
